MNXR120180: reaction in the MetaNetX namespace

Reaction: (9Z,11E)-tetradec-9,11-dienoyl-CoA (MNXM147642) + 2 an oxidized b-type cytochrome (MNXM726594) + 2 H2O (WATER) = trans-tetradec-11-enoyl-CoA (MNXM2437) + 2 a reduced b-type cytochrome (MNXM726611) + O2 (MNXM735438)
Not balanced or not checked.
EC numbers: 1.14.19

The same reaction in each source database:
- MetaCyc RXN-16547: (11E)-tetradecenoyl-CoA + 2 a ferrocytochrome b5 + dioxygen + 2 H+ => (9Z,11E)-tetradec-9,11-dienoyl-CoA + 2 a ferricytochrome b5 + 2 H2O
